RASGRP4: pathway-derived functional interactions
Reactome functional interaction network. Organism: Homo sapiens.

- RASGRP4 acts on [catalysis] HRAS, KRAS, NRAS, RAP1A, RAP1B.